Organism: Homo sapiens
Source: DisGeNet, disease

Members (21):
1. BCL10, BCL2, BCL6, BHMT, CASP10, CBS, CHEK2, CSF2, CSF3, CYP2E1, EPHX1, FPGS, HLA-DRB1, IFNA2, MTHFR, PRF1, RAD54B, RAD54L, SHMT1, TFRC, TYMS

Category: Lymphoma, Mixed-Cell